Differential metabolic pathway and reaction analysis
Loss of full-length dystrophin expression results in major cell-autonomous abnormalities in proliferating myoblasts. Maxime RF Gosselin, et al. eLife. 2022;11:e75521. PMC9514850, F9

Visualisation of the alteration in the reactions in pyruvate metabolism, glycolysis/gluconeogenesis metabolic pathway and glycosphingolipid biosynthesis-lacto and neolacto series pathway, transport reactions and enzyme activities. The red colour represents the upregulated or overactive metabolic pathways, and blue the downregulated or underactive ones. See for the full name of the reactions.

Automatic matches of the figure's words to Homo sapiens gene names (unchecked): PRAL, CAT, HTT, PAGE2
Automatic matches of the figure's words to Mus musculus gene names (unchecked): Om, ac, Ve, act, Cat, Caf, Htt
